A KEGG ortholog group

[Functional classification]
  KEGG Orthology (KO) > Not Included in Pathway or Brite > Unclassified: metabolism > Energy metabolism

Name of this ortholog: energy-converting hydrogenase A subunit O
KEGG ortholog K14106
Symbol: ehaO

[Cross-references]
  COG: COG3261

[References]
  Thauer RK et al. Methanogenic archaea: ecologically relevant differences in energy conservation. Nat Rev Microbiol 6:579-91 (2008) doi:10.1038/nrmicro1931
  Tersteegen A and Hedderich R. Methanobacterium thermoautotrophicum encodes two multisubunit membrane-bound [NiFe] hydrogenases. Transcription of the operons and sequence analysis of the deduced proteins. Eur J Biochem 264:930-43 (1999) doi:10.1046/j.1432-1327.1999.00692.x
  Anderson I et al. Genomic characterization of methanomicrobiales reveals three classes of methanogens. PLoS One 4:e5797 (2009) doi:10.1371/journal.pone.0005797
